Left side:
- (2E,6Z,9Z,12Z,15Z)-octadecapentaenoyl-CoA [(2E,6Z,9Z,12Z,15Z)-octadecapentaenoyl-CoA(4−)]: CHEBI:233740; formula C39H56N7O17P3S, charge -4; SMILES CC/C=C\C/C=C\C/C=C\C/C=C\CC/C=C/C(=O)SCCNC(=O)CCNC(=O)[C@H](O)C(C)(C)COP(=O)([O-])OP(=O)([O-])OC[C@H]1O[C@@H](n2cnc3c(N)ncnc32)[C@H](O)[C@@H]1OP(=O)([O-])[O-]
- H2O [water]: CHEBI:15377; formula H2O, charge 0; SMILES O
Right side:
- 3R-hydroxy-(6Z,9Z,12Z,15Z)-octadecatetraenoyl-CoA [(3R,6Z,9Z,12Z,15Z)-3-hydroxyoctadecatetraenoyl-CoA(4−)]: CHEBI:144032; formula C39H58N7O18P3S, charge -4; SMILES CC/C=C\C/C=C\C/C=C\C/C=C\CC[C@@H](O)CC(=O)SCCNC(=O)CCNC(=O)[C@H](O)C(C)(C)COP(=O)([O-])OP(=O)([O-])OC[C@H]1O[C@@H](n2cnc3c(N)ncnc32)[C@H](O)[C@@H]1OP(=O)([O-])[O-]
Reaction SMILES (left to right): CC/C=C\C/C=C\C/C=C\C/C=C\CC/C=C/C(=O)SCCNC(=O)CCNC(=O)[C@H](O)C(C)(C)COP(=O)([O-])OP(=O)([O-])OC[C@H]1O[C@@H](N2C=NC3=C2N=CN=C3N)[C@H](O)[C@@H]1OP(=O)([O-])[O-].[H]O[H]>>CC/C=C\C/C=C\C/C=C\C/C=C\CC[C@@H](O)CC(=O)SCCNC(=O)CCNC(=O)[C@H](O)C(C)(C)COP(=O)([O-])OP(=O)([O-])OC[C@H]1O[C@@H](N2C=NC3=C2N=CN=C3N)[C@H](O)[C@@H]1OP(=O)([O-])[O-]
Status: preliminary, chemically balanced.

Enzymes curated in Swiss-Prot (3 proteins, 3 organisms):
- Homo sapiens (Human): HSD17B4, Peroxisomal multifunctional enzyme type 2 (P51659; physiological direction left-to-right; curator inference; PMID:15060085)
- Mus musculus (Mouse): Hsd17b4, Peroxisomal multifunctional enzyme type 2 (P51660; physiological direction left-to-right; by similarity)
- Rattus norvegicus (Rat): Hsd17b4, Peroxisomal multifunctional enzyme type 2 (P97852; physiological direction left-to-right; by similarity)

Literature: PMID:35951481

These participants make up RHEA:84807: (2E,6Z,9Z,12Z,15Z)-octadecapentaenoyl-CoA + H2O = 3R-hydroxy-(6Z,9Z,12Z,15Z)-octadecatetraenoyl-CoA
Comment: Inferred from experimental evidence in parent RHEA:78931.
Specific form of: a long-chain (3R)-hydroxyacyl-CoA = a long-chain (2E)-enoyl-CoA + H2O (RHEA:78931)
